B4GALT3, UDP-Gal:betaGlcNAc beta 1,4- galactosyltransferase, polypeptide 3 (Homo sapiens)

Lipid-related gene in the LIPID MAPS Proteome Database (LMP002749). Gene ID 8703. UniProt O60512.

Synonyms: beta4Gal-T3
Map Location: 1q21-q23
Summary: This gene is one of seven beta-1,4-galactosyltransferase (beta4GalT) genes. They encode type II membrane-bound glycoproteins that appear to have exclusive specificity for the donor substrate UDP-galactose; all transfer galactose in a beta1,4 linkage to similar acceptor sugars: GlcNAc, Glc, and Xyl. Each beta4GalT has a distinct function in the biosynthesis of different glycoconjugates and saccharide structures. As type II membrane proteins, they have an N-terminal hydrophobic signal sequence that directs the protein to the Golgi apparatus and which then remains uncleaved to function as a transmembrane anchor. By sequence similarity, the beta4GalTs form four groups: beta4GalT1 and beta4GalT2, beta4GalT3 and beta4GalT4, beta4GalT5 and beta4GalT6, and beta4GalT7. This gene encodes an enzyme that may be mainly involved in the synthesis of the first N-acetyllactosamine unit of poly-N-acetyllactosamine chains. Multiple alternatively spliced transcript variants encoding the same protein have been found for this gene. [provided by RefSeq, Dec 2010]
KEGG pathways: Glycosaminoglycan biosynthesis - keratan sulfate; N-Glycan biosynthesis; Other types of O-glycan biosynthesis
Reactome pathways: Keratan sulfate biosynthesis
GO function: transferase activity, transferring glycosyl groups (IEA)
GO process: carbohydrate metabolic process (IEA)
Domains: Beta-1,4-galactosyltransferase; Galactosyltransferase, N-terminal; Nucleotide-diphospho-sugar transferases